Organism: Streptococcus dysgalactiae subsp. equisimilis GGS_124
Source: RegPrecise 3
Regulator type: Transcription factor
Regulation mode: repressor
Size: 11 genes in 3 operons
Method: comparative genomics reconstruction; positions are relative to the first gene's start codon

Regulated operons:
Operon nrdD-SDEG_2077-ysjB-SAG2083-nrdG
  Sites: AATCAATATCTTGTGT at -90 (score 5.4); ACACAATATATTGATT at -58 (score 5.8)
  nrdD (SDEG_2078): Ribonucleotide reductase of class III (anaerobic), large subunit (EC 1.17.4.2)
  SDEG_2077: Conserved hypothetical protein
  ysjB (SDEG_2076): Predicted oxidoreductase
  SAG2083 (SDEG_2075): Predicted acetyltransferase (EC 2.3.1.-)
  nrdG (SDEG_2074): Ribonucleotide reductase of class III (anaerobic), activating protein (EC 1.97.1.4)
Operon nrdF1-nrdI1-nrdE1
  Sites: CTACTATATATTGTCA at -306 (score 4.1); GCACTATATCTTGTGG at -275 (score 4.9)
  nrdF1 (SDEG_0474): Ribonucleotide reductase of class Ib (aerobic), beta subunit (EC 1.17.4.1)
  nrdI1 (SDEG_0475): Ribonucleotide reduction protein NrdI
  nrdE1 (SDEG_0476): Ribonucleotide reductase of class Ib (aerobic), alpha subunit (EC 1.17.4.1)
Operon ndrH-nrdE-nrdF
  Site: ACACAAGATATAGTGC at -119 (score 5.2)
  ndrH (SDEG_1422): Glutaredoxin-like protein NrdH
  nrdE (SDEG_1423): Ribonucleotide reductase of class Ib (aerobic), alpha subunit (EC 1.17.4.1)
  nrdF (SDEG_1424): Ribonucleotide reductase of class Ib (aerobic), beta subunit (EC 1.17.4.1)

Regulon: NrdR regulon
Biological process: Deoxyribonucleotide biosynthesis
Effector: Deoxyribonucleotides
Regulator family: NrdR
Regulator locus tag: SDEG_0397
Regulog: NrdR - Streptococcaceae
